Smpdl3b, sphingomyelin phosphodiesterase, acid-like 3B (Mus musculus)

Lipid-related gene in the LIPID MAPS Proteome Database (LMP004348). Gene ID 100340. UniProt P58242.

Synonyms: 1110054A24Rik; AU045240; Asml3b
Alternate names: acid sphingomyelinase-like phosphodiesterase 3b; ASM-like phosphodiesterase 3b
Map Location: 4 D2.3 4
EC Number: 3.1.4.-
Similarity: Belongs to the acid sphingomyelinase family. {ECO:0000305}.
Subcellular Location: Secreted {ECO:0000250}.
GO function: hydrolase activity, acting on glycosyl bonds (IEA); sphingomyelin phosphodiesterase activity (IEA)
GO process: sphingomyelin catabolic process (IEA)
GO component: extracellular space (IEA); extracellular vesicular exosome (IEA)
Domains: Acid sphingomyelinase-like phosphodiesterase, predicted; Calcineurin-like phosphoesterase domain, apaH type; Metallo-dependent phosphatase-like